Pathway figure: Puerarin specifically disrupts osteoclast activation via blocking integrinB3 Pyk2/Src/Cbl signaling pathway
Paper: PMC8858883
Text mining of the figure suggests these Homo sapiens genes: JUN, SRC, 100187907
